Innate and Adaptive Immune Responses in Chronic HCV infection
Innate and Adaptive Immune Responses in Chronic HCV infection. Lynn B. Dustin. Curr Drug Targets. ;18(7):826-843. PMC5625838

Innate immune activation by HCV RNA. A) RIG-I binds to PAMPs in HCV RNA and changes its conformation, activating one or more E3 ubiquitin ligases (yellow shapes). Ubiquitinated RIG-I may activate MAVS, which then forms prion-like aggregates that recruit additional ubiquitin ligases. Recent evidence suggests that MAVS on peroxisomes is particularly important for induction of IFNλ. Subsequent ubiquitination steps stimulate recruitment of enzymes that activate the downstream IRF3 and NFκB pathways. HCV’s NS3/4A protease can disable this pathway by cleaving MAVS near its transmembrane domain. B) TLR3 recognizes dsRNA within endosomal compartments, signaling via the adaptor, TRIF. TRIF stimulates ubiquitin-conjugating enzymes, resulting in recruitment of enzymes that activate the IRF3 and NFκB transcription factors. HCV’s NS3-4A protease can disable TLR3 signaling by cleaving TRIF.

Automatic matches of the figure's words to Homo sapiens gene names (unchecked): MAVS, IRF3, IKBKG, IKBKE, NFKB1, TRAF3, TRAF6, IKBKB, TRAF2, TRAF5, REL, RELA, TRAT1, NFKB2, TBK1, KRR1, RELB, TRIM31, TRADD
